nicotine degradation V

Organisms with evidence: Homo sapiens
Source: MetaCyc

Identifier: PWY66-221
Pathway class: Nicotine Degradation
Linked pathways: (S)-nicotine -> nicotine degradation IV
Expected taxonomic range: Mammalia

Reaction steps:
1. (S)-nicotine + a reduced [NADPH-hemoprotein reductase] + oxygen => nicotine-Δ1'5'-iminium ion + an oxidized [NADPH-hemoprotein reductase] + 2 H2O (EC 1.14.19.-; RXN66-61)
   enzyme: nicotine,NADPH:oxygen oxidoreductase [Homo sapiens], encoded by CYP2A6 (P11509); inhibited by coumarin; located in endoplasmic reticulum membrane
2. nicotine-Δ1'5'-iminium ion + oxygen + H2O => H+ + cotinine + hydrogen peroxide (EC 1.2.3.-; RXN66-62)
   enzyme: nicotine imine oxidase [Homo sapiens], encoded by AOX1 (Q06278); inhibited by raloxifene (uncompetitive)
3. cotinine + a reduced [NADPH-hemoprotein reductase] + oxygen => N'-hydroxymethyl-norcotinine + an oxidized [NADPH-hemoprotein reductase] + H2O (EC 1.14.14.1; RXN66-169)
   enzyme: cotinine hydroxylase [Homo sapiens], encoded by CYP2A6 (P11509); located in endoplasmic reticulum membrane
4. N'-hydroxymethyl-norcotinine + a [reduced flavoprotein] + oxygen => norcotinine + an [oxidized flavoprotein] + H2O (EC 1.14.14.-; RXN66-170)
   no enzyme is linked to this step in the database
5. norcotinine => 4-oxo-4-(3-pyridyl)-butanamide (RXN66-104)
   no enzyme is linked to this step in the database
6. 4-oxo-4-(3-pyridyl)-butanamide => 4-oxo-4-(3-pyridyl)-butanoate (RXN66-105)
   no enzyme is linked to this step in the database
7. cotinine + a reduced [NADPH-hemoprotein reductase] + oxygen => 5'-hydroxycotinine + an oxidized [NADPH-hemoprotein reductase] + H2O (EC 1.14.14.1; RXN66-163)
   enzyme: 5'-hydroxycotinine synthetase [Homo sapiens], encoded by CYP2A6 (P11509); located in endoplasmic reticulum membrane
   follows step 2
8. 5'-hydroxycotinine => 4-oxo-4-(3-pyridyl)-N-methylbutanamide (RXN66-164)
   no enzyme is linked to this step in the database
9. 4-oxo-4-(3-pyridyl)-N-methylbutanamide => 4-oxo-4-(3-pyridyl)-butanoate (RXN66-165)
   no enzyme is linked to this step in the database
10. 4-oxo-4-(3-pyridyl)-butanoate + a reduced unknown electron carrier => 4-hydroxy-4-(3-pyridyl)-butanoate + an oxidized unknown electron carrier (EC 1.1.-.-; RXN66-141)
   no enzyme is linked to this step in the database
   follows step 6
11. 4-hydroxy-4-(3-pyridyl)-butanoate => 4-(3-pyridyl)-3-butenoate (RXN66-142)
   no enzyme is linked to this step in the database
12. 4-(3-pyridyl)-3-butenoate + a reduced unknown electron carrier => 4-(3-pyridyl)-butanoate + an oxidized unknown electron carrier (EC 1.1.-.-; RXN66-144)
   no enzyme is linked to this step in the database
13. 4-(3-pyridyl)-butanoate => 3-pyridylacetate (RXN66-145)
   no enzyme is linked to this step in the database
14. cotinine + a reduced [NADPH-hemoprotein reductase] + oxygen => trans-3'-hydroxycotinine + an oxidized [NADPH-hemoprotein reductase] + H2O (EC 1.14.14.1; RXN66-161)
   enzyme: cotinine,NADPH:oxygen oxidoreductase [Homo sapiens], encoded by CYP2A6 (P11509); inhibited by coumarin; located in endoplasmic reticulum membrane
   follows step 2
15. UDP-α-D-glucuronate + trans-3'-hydroxycotinine => trans-3-hydroxycotinine-glucuronide + UDP + H+ (EC 2.4.1.17; RXN66-162)
   no enzyme is linked to this step in the database
16. cotinine => cotinine N-oxide (RXN66-166)
   no enzyme is linked to this step in the database
   follows step 2
17. cotinine => cotinine methonium ion (RXN66-167)
   no enzyme is linked to this step in the database
   follows step 2
18. UDP-α-D-glucuronate + cotinine => cotinine-glucuronide + UDP (EC 2.4.1.17; RXN66-168)
   enzyme: cotinine glucuronosyltransferase [Homo sapiens], encoded by UGT1A4 (P22310); cofactors: UDP-α-D-glucuronate
   follows step 2

Genes (3): CYP2A6, AOX1, UGT1A4
